# Astromicin
KEGG drug group DG01200

Class:
* Antibacterial
* DG01447  Aminoglycoside antibiotic

Members:
* D07470  Astromicin (INN)
* D01881  Astromicin sulfate (JAN/USAN)
